MNXR187479: reaction in the MetaNetX namespace

Reaction: malonyl-CoA + a reduced two electron carrier + a heptodecanoyl-[acp] = 2 CO2 + octadec-1-ene + CoA + ACP + Acceptor
Not balanced or not checked.
Compounds:
- malonyl-CoA (MNXM1106093; chebi:57384), C24H33N7O19P3S, charge -5, SMILES CC(C)(COP(=O)([O-])OP(=O)([O-])OC[C@H]1O[C@@H](N2C=NC3=C2N=CN=C3N)[C@H](O)[C@@H]1OP(=O)([O-])[O-])[C@@H](O)C(=O)NCCC(=O)NCCSC(=O)CC(=O)[O-]
- a reduced two electron carrier (MNXM36; metacycM:Donor-H2), H4*, charge 0, SMILES [H][*]([H])([H])[H]
- a heptodecanoyl-[acp] (MNXM97695; metacycM:Heptadecanoyl-ACPs), C31H57N3O9PS*2, charge -1, SMILES [*]N[C@@H](COP(=O)([O-])OCC(C)(C)[C@@H](O)C(=O)NCCC(=O)NCCSC(=O)CCCCCCCCCCCCCCCC)C([*])=O
- CO2 (MNXM13; chebi:16526), CO2, charge 0, SMILES O=C=O
- octadec-1-ene (MNXM65286; chebi:30824), C18H36, charge 0, SMILES C=CCCCCCCCCCCCCCCCC
- CoA (MNXM727276; chebi:57287), C21H32N7O16P3S, charge -4, SMILES CC(C)(COP(=O)([O-])OP(=O)([O-])OC[C@H]1O[C@@H](N2C=NC3=C2N=CN=C3N)[C@H](O)[C@@H]1OP(=O)([O-])[O-])[C@@H](O)C(=O)NCCC(=O)NCCS
- ACP (MNXM740696; seedM:cpd11493)
- Acceptor (MNXM8975; keggC:C00028)

The same reaction in each source database:
- ModelSEED rxn47503: H+ + Malonyl-CoA + Donor-H2 + Heptadecanoyl-ACPs = CoA + 2 CO2 + ACP + Acceptor + 1-octadecene
